Possible Homo sapiens genes, matched automatically to the figure's text: MSC, MAX, ARG1, CD80, CD86, CD40

Paper: PMC12921356
Pathway figure: The MSCi@MN platform mimicking the native exosome secretion pathway
